protein disulfide oxidoreductase (EC 1.8.4.-): catalytic mechanism

Deoxyribonucleotide synthesis requires the reduction of the the C2' atom of ribonucleotides. Ribonucleotide reductase (RNR) catalyses this reaction via the formation of a disulfide bond in RNR itself. To regenerate active RNR, this disulfide must be reduced; glutaredoxin (Grx) is one of the enzymes which does this.
Reference protein: Glutaredoxin 1, grxA (P68688) of Escherichia coli (strain K12)
Reaction: 2 L-cysteine residue (CHEBI:29950) + L-cystine residue (CHEBI:50058) => L-cystine residue (CHEBI:50058) + 2 L-cysteine residue (CHEBI:29950)

Catalytic residues:
- Arg8 (Arg8 in PDB 1qfn chain A, CATH 3.40.30.10): enhance reactivity, modifies pKa
- Tyr13 (Tyr13 in PDB 1qfn chain A, CATH 3.40.30.10): electrostatic stabiliser
- Cys11 (Cys11 in PDB 1qfn chain A, CATH 3.40.30.10): electrofuge, electrophile, nucleophile
- Lys18 (Lys18 in PDB 1qfn chain A, CATH 3.40.30.10): enhance reactivity
- Tyr72 (Tyr72 in PDB 1qfn chain A, CATH 3.40.30.10): electrostatic stabiliser
- Cys14 (Ser14 in PDB 1qfn chain A, CATH 3.40.30.10): nucleophile, proton donor
- Gly10 (Gly10 in PDB 1qfn chain A, CATH 3.40.30.10), main-N: electrostatic stabiliser, proton acceptor, proton donor

Mechanism proposal 1 (rating 3 of 3): Oxidoreduction is via the formation and breaking of disulfide bonds between cysteine side groups: Oxidised RNR has a disulfide bond between Cys 143 and Cys 148. Cys 11 of Grx is nucleophilic and attacks Cys 148 in an SN2 fashion to break the Cys 143-Cys 148 bond. Cys 14 is in a low pKa environment and is nucleophilic; it attacks Cys 11 in an SN2 fashion to break the Cys 148-Cys 11 bond. Thus, the disulfide bond of RNR is transferred to Grx.
Step 1. In a bimolecular nucleophilic substitution reaction Cys11 attacks the S-S bond of RNR and displaces Cys143.
Step 2. Gly14 attacks Cys11 in an SN2 fashion to break the Cys148-Cys11 bond. Gly10 may be involved in deprotonating the Cys14 residue.
Step 3. In an inferred reaction step Gly10 is deprotonated to regenerate the native state of the enzyme.
Chemical components: enzyme-substrate complex formation, inferred reaction step, overall product formed, bimolecular nucleophilic substitution, native state of enzyme regenerated, intermediate formation, proton transfer
References: The Glutaredoxin -C-P-Y-C- Motif: Influence of Peripheral Residues (PMID:14962389); More than one way to see it move? (PMID:10393864); Binding specificity and mechanistic insight into glutaredoxin-catalyzed protein disulfide reduction (PMID:10493864)
